Pathway: heme O biosynthesis
Organism: Cupriavidus necator (strain ATCC 17699 / DSM 428 / KCTC 22496 / NCIMB 10442 / H16 / Stanier 337) (Ralstonia eutropha)

Class: Porphyrin-containing compound metabolism

Sub-pathway: heme O from protoheme
Step 1 of 1: Protoheme IX farnesyltransferase, gene ctaB (H16_A0352), UniProt Q0KER8, EC 2.5.1.141
  heme b + (2E,6E)-farnesyl diphosphate + H2O = Fe(II)-heme o + diphosphate [RHEA:28070]
  Location: Cell inner membrane; Multi-pass membrane protein
  Evidence for the pathway: by sequence model
